Curated chemical-gene interactions, Comparative Toxicogenomics Database
Organism: Mus musculus

The compound results in increased expression of mRNA:
- Adipoq, Cox7a1, Elovl3, Fabp4, Fgf21, Hsd11b1, Nr1h3, Pck1 (PMID 19452630)
- Cidea, Pparg, Prdm16, Ucp1 (PMID 28611668)

The compound results in decreased expression of mRNA:
- Myh7 (PMID 28611668)

Interactions in context:
- [the compound co-treated with Dietary Fats co-treated with Dietary Sugars] results in increased expression of ACADM mRNA (PMID 28611668)
- the compound inhibits the reaction [[Dietary Fats co-treated with Dietary Sugars] results in increased expression of ADGRE1 mRNA] (PMID 28611668)
- [the compound co-treated with Dietary Fats co-treated with Dietary Sugars] results in increased expression of ADIPOQ protein (PMID 28611668)
- the compound inhibits the reaction [[Dietary Fats co-treated with Dietary Sugars] results in decreased expression of ADIPOQ mRNA] (PMID 28611668)
- the compound inhibits the reaction [[Dietary Fats co-treated with Dietary Sugars] results in increased expression of CCL2 mRNA] (PMID 28611668)
- the compound inhibits the reaction [[Dietary Fats co-treated with Dietary Sugars] results in increased expression of CCL2 protein] (PMID 28611668)
- [the compound co-treated with Dietary Fats co-treated with Dietary Sugars] results in increased expression of CD36 mRNA (PMID 28611668)
- the compound promotes the reaction [[Dietary Fats co-treated with Dietary Sugars] results in increased expression of CD36 mRNA] (PMID 28611668)
- the compound inhibits the reaction [[Dietary Fats co-treated with Dietary Sugars] results in decreased expression of CD68 mRNA] (PMID 28611668)
- [the compound co-treated with Dietary Fats co-treated with Dietary Sugars] results in increased expression of CFD mRNA (PMID 28611668)
- the compound promotes the reaction [[Dietary Fats co-treated with Dietary Sugars] results in decreased expression of CFD mRNA] (PMID 28611668)
- [the compound co-treated with Dietary Fats co-treated with Dietary Sugars] results in increased expression of CIDEA mRNA (PMID 28611668)
- the compound inhibits the reaction [[Dietary Fats co-treated with Dietary Sugars] results in decreased expression of CIDEA mRNA] (PMID 28611668)
- the compound inhibits the reaction [[Dietary Fats co-treated with Dietary Sugars] results in decreased expression of COX2 mRNA] (PMID 28611668)
- [the compound co-treated with Dietary Fats co-treated with Dietary Sugars] results in increased expression of COX7A1 mRNA (PMID 28611668)
- [the compound co-treated with Dietary Fats co-treated with Dietary Sugars] results in increased expression of COX8B mRNA (PMID 28611668)
- [the compound co-treated with Dietary Fats co-treated with Dietary Sugars] results in increased expression of CPT1B mRNA (PMID 28611668)
- the compound inhibits the reaction [[Dietary Fats co-treated with Dietary Sugars] results in decreased expression of CPT1B mRNA] (PMID 28611668)
- [the compound co-treated with Dietary Fats co-treated with Dietary Sugars] results in increased expression of CYCS mRNA (PMID 28611668)
- the compound inhibits the reaction [[Dietary Fats co-treated with Dietary Sugars] results in decreased expression of CYCS mRNA] (PMID 28611668)
- the compound inhibits the reaction [[Dietary Fats co-treated with Dietary Sugars] results in decreased expression of ELOVL3 mRNA] (PMID 28611668)
- [the compound co-treated with Dietary Fats co-treated with Dietary Sugars] results in increased expression of FABP4 mRNA (PMID 28611668)
- the compound inhibits the reaction [[Dietary Fats co-treated with Dietary Sugars] results in increased expression of FABP4 mRNA] (PMID 28611668)
- [the compound co-treated with Dietary Fats co-treated with Dietary Sugars] results in decreased expression of IL6 mRNA (PMID 28611668)
- the compound inhibits the reaction [[Dietary Fats co-treated with Dietary Sugars] results in increased expression of IL6 protein] (PMID 28611668)
- the compound inhibits the reaction [[Dietary Fats co-treated with Dietary Sugars] results in decreased expression of LPL mRNA] (PMID 28611668)
- the compound inhibits the reaction [[Dietary Fats co-treated with Dietary Sugars] results in decreased expression of PNPLA2 mRNA] (PMID 28611668)
- [the compound co-treated with Dietary Fats co-treated with Dietary Sugars] results in increased expression of PRDM16 protein (PMID 28611668)
- [the compound co-treated with Dietary Fats co-treated with Dietary Sugars] results in increased expression of SLC2A4 mRNA (PMID 28611668)
- the compound inhibits the reaction [[Dietary Fats co-treated with Dietary Sugars] results in decreased expression of TFAM mRNA] (PMID 28611668)
- [the compound co-treated with Dietary Fats co-treated with Dietary Sugars] results in decreased expression of TNF mRNA (PMID 28611668)
- the compound promotes the reaction [[Dietary Fats co-treated with Dietary Sugars] results in decreased expression of TNF mRNA] (PMID 28611668)
- [the compound co-treated with Dietary Fats co-treated with Dietary Sugars] results in increased expression of UCP1 mRNA (PMID 28611668)
- the compound inhibits the reaction [[Dietary Fats co-treated with Dietary Sugars] results in decreased expression of UCP1 mRNA] (PMID 28611668)

Effects on cell and tissue processes:
- the compound inhibits the reaction [[Dietary Fats co-treated with Dietary Sugars] results in increased cholesterol biosynthetic process], in Liver (PMID 28611668)
- the compound affects fat cell differentiation, in 3T3-L1 Cells (PMID 19452630)
- the compound inhibits the reaction [Rosiglitazone results in increased fat cell differentiation], in 3T3-L1 Cells (PMID 19452630)
- the compound inhibits the reaction [[Dietary Fats co-treated with Dietary Sugars] results in increased positive regulation of cell size], in Subcutaneous Fat, Adipose Tissue, White (PMID 28611668)
- the compound promotes the reaction [[Dietary Fats co-treated with Dietary Sugars] results in increased positive regulation of cell size], in Adipose Tissue, Brown (PMID 28611668)
- the compound inhibits the reaction [[Dietary Fats co-treated with Dietary Sugars] results in increased triglyceride biosynthetic process], in Liver (PMID 28611668)
- the compound inhibits the reaction [LEPR protein affects triglyceride biosynthetic process], in Serum (PMID 28611668)

Compound: INT 131 (MeSH C541917)
